MNXR104574: HMR 0848

Reaction: CMP (MNXM1103302) + GQ1balpha (homo sapiens) (MNXM7405) = CMP-N-acetyl-beta-neuraminate (MNXM1103953) + GT1b (homo sapiens) (MNXM8695)
Not balanced or not checked.
Compounds:
- CMP (MNXM1103302; chebi:60377), C9H12N3O8P, charge -2, SMILES NC1=NC(=O)N([C@@H]2O[C@H](COP(=O)([O-])[O-])[C@@H](O)[C@H]2O)C=C1
- GQ1balpha (homo sapiens) (MNXM7405; biggM:gq1balpha_hs), C89H143N6O55*, charge -4, SMILES [*]C(=O)N[C@@H](CO[C@@H]1O[C@H](CO)[C@@H](O[C@@H]2O[C@H](CO)[C@H](O[C@@H]3O[C@H](CO[C@]4(C(=O)[O-])C[C@H](O)[C@@H](NC(C)=O)C([C@H](O)[C@H](O)CO)O4)[C@H](O)[C@H](O[C@@H]4O[C@H](CO)[C@H](O)[C@H](O[C@]5(C(=O)[O-])C[C@H](O)[C@@H](NC(C)=O)C([C@H](O)[C@H](O)CO)O5)[C@H]4O)[C@H]3NC(C)=O)[C@H](O[C@]3(C(=O)[O-])C[C@H](O)[C@@H](NC(C)=O)C([C@H](O)[C@@H](CO)O[C@]4(C(=O)[O-])C[C@H](O)[C@@H](NC(C)=O)C([C@H](O)[C@H](O)CO)O4)O3)[C@H]2O)[C@H](O)[C@H]1O)[C@H](O)/C=C/CCCCCCCCCCCCC
- CMP-N-acetyl-beta-neuraminate (MNXM1103953; chebi:57812), C20H29N4O16P, charge -2, SMILES CC(=O)N[C@H]1[C@H]([C@H](O)[C@H](O)CO)O[C@](OP(=O)([O-])OC[C@H]2O[C@@H](N3C=CC(N)=NC3=O)[C@H](O)[C@@H]2O)(C(=O)[O-])C[C@@H]1O
- GT1b (homo sapiens) (MNXM8695; biggM:gt1b_hs), C78H127N5O47*, charge -3, SMILES [*]C(=O)N[C@@H](CO[C@@H]1O[C@H](CO)[C@@H](O[C@@H]2O[C@H](CO)[C@H](O[C@@H]3O[C@H](CO)[C@H](O)[C@H](O[C@@H]4O[C@H](CO)[C@H](O)[C@H](O[C@]5(C(=O)[O-])C[C@H](O)[C@@H](NC(C)=O)C([C@H](O)[C@H](O)CO)O5)[C@H]4O)[C@H]3NC(C)=O)[C@H](O[C@]3(C(=O)[O-])C[C@H](O)[C@@H](NC(C)=O)C([C@H](O)[C@@H](CO)O[C@]4(C(=O)[O-])C[C@H](O)[C@@H](NC(C)=O)C([C@H](O)[C@H](O)CO)O4)O3)[C@H]2O)[C@H](O)[C@H]1O)[C@H](O)/C=C/CCCCCCCCCCCCC

The same reaction in each source database:
- BiGG HMR_0848 (HMR 0848): CMP C9H12N3O8P + H+ + GQ1balpha (homo sapiens) = CMP-N-acetylneuraminate + GT1b (homo sapiens)
- BiGG ST6GALNAC62 (Sialytransferase 7 ((alpha-N-acetylneuraminyl 2,3-betagalactosyl-1,3)-N-acetyl galactosaminide alpha-2,6-sialytransferase) F): H+ + CMP C9H12N3O8P + GQ1balpha (homo sapiens) = CMP-N-acetylneuraminate + GT1b (homo sapiens)
